Relations of Homo sapiens CCDC85B in Comparative Toxicogenomics Database, through Pathway Commons
Gene-to-gene relations here were derived automatically, often by joining two papers through a shared chemical. They need not mean that one gene acts on the other.

CCDC85B has its expression controlled by PIK3CA [PMID 20453058].
CCDC85B is affected by 17beta-estradiol [PMID 31614463]; aristolochic acid A [PMID 33212167]; atrazine [PMID 22378314]; benzo[a]pyrene [PMID 27901495, 32234424]; benzo[a]pyrene diol epoxide I [PMID 19150397]; butan-1-ol [PMID 29432896]; butanal [PMID 26079696]; cisplatin [PMID 27392435]; cobalt dichloride [PMID 19320972]; copper(II) sulfate [PMID 19549813]; crocidolite asbestos [PMID 25351596]; diethylstilbestrol [PMID 36621641]; ethyl methanesulfonate [PMID 23649840]; formaldehyde [PMID 23649840]; methyl methanesulfonate [PMID 23649840]; paracetamol [PMID 29067470]; phenobarbital [PMID 19159669]; piroxicam [PMID 21858171]; silicon dioxide [PMID 22300531, 25351596, 25895662]; sodium arsenite [PMID 28589171, 34032870]; sunitinib [PMID 31533062]; testosterone enanthate [PMID 17440010]; thimerosal [PMID 27188386]; vanadyl sulfate [PMID 16330358].